MNXR165065: reaction in the MetaNetX namespace

Reaction: 3-(5-oxoisoxazolin-2-yl)-L-alanine (MNXM127136) = (S)-2,3-diaminopropanoate (MNXM741396)
Not balanced or not checked.
Compounds:
- 3-(5-oxoisoxazolin-2-yl)-L-alanine (MNXM127136; chebi:76855), C6H8N2O4, charge 0, SMILES [NH3+][C@@H](CN1C=CC(=O)O1)C(=O)[O-]
- (S)-2,3-diaminopropanoate (MNXM741396; chebi:57721), C3H8N2O2, charge 0, SMILES N[C@@H](C[NH3+])C(=O)[O-]

The same reaction in each source database:
- MetaCyc RXN-20759: 3-(5-oxoisoxazolin-2-yl)-L-alanine => L-2,3-diaminopropanoate
